Reaction catalysed:
- isopentenyl diphosphate + (2E)-geranyl diphosphate = (2E,6E)-farnesyl diphosphate + diphosphate
Rhea reactions: isopentenyl diphosphate + (2E)-geranyl diphosphate = (2E,6E)-farnesyl diphosphate + diphosphate (RHEA:19361)
Cofactors recorded on its proteins: Mg(2+) (116), Mn(2+) (3), Fe(2+) (1)
Pathways recorded on its proteins:
- Isoprenoid biosynthesis; farnesyl diphosphate biosynthesis; farnesyl diphosphate from geranyl diphosphate and isopentenyl diphosphate (72)
- Isoprenoid biosynthesis; geranyl diphosphate biosynthesis; geranyl diphosphate from dimethylallyl diphosphate and isopentenyl diphosphate (67)
- Isoprenoid biosynthesis; geranylgeranyl diphosphate biosynthesis; geranylgeranyl diphosphate from farnesyl diphosphate and isopentenyl diphosphate (37)
- Secondary metabolite biosynthesis; terpenoid biosynthesis (15)
- Mycotoxin biosynthesis (8)
- Secondary metabolite biosynthesis (4)
- Sesquiterpene biosynthesis (3)
- Pheromone biosynthesis (1)
- Plant hormone biosynthesis; gibberellin biosynthesis (1)
- Antibiotic biosynthesis (1)

Swiss-Prot proteins (116 in 81 organisms):
- African swine fever virus (isolate Pig/Kenya/KEN-50/1950) (ASFV): Ken-086 (P0C9E2)
- African swine fever virus (isolate Tick/Malawi/Lil 20-1/1983) (ASFV): Mal-082 (Q8V9T7)
- African swine fever virus (isolate Tick/South Africa/Pretoriuskop Pr4/1996) (ASFV): Pret-086 (P0C9E0)
- African swine fever virus (isolate Warthog/Namibia/Wart80/1980) (ASFV): War-084 (P0C9E1)
- African swine fever virus (strain Badajoz 1971 Vero-adapted) (Ba71V) (ASFV): Ba71V-074 (Q65164)
- Apiospora sacchari (Arthrinium sacchari): dpasD (P9WEX3)
- Aquifex aeolicus (strain VF5): ispA (O66952)
- Arabidopsis thaliana (Mouse-ear cress): FPS1 (Q09152), FPS2 (Q43315), GGPPS1 (P34802), GGPPS2 (O04046), GGPP3 (Q9LUD9), GGPP4 (Q9SLG2), GGPP6 (O22043), At2g18620 (Q9ZU77), At3g14510 (Q9LRR0), GGPPS9 (Q9LUE1), At3g20160 (Q9LJY2), At3g29430 (Q9LIA0), At3g32040 (Q9LHR4)
- Artemisia annua (Sweet wormwood): FPS1 (P49350)
- Artemisia spiciformis (Snowfield sagebrush) (Artemisia tridentata spiciformis): FDS-1 (Q7XYS9), FDS-2 (Q7XYT0)
- Aspergillus flavus: atmG (Q672V6)
- Aspergillus fumigatus (strain ATCC MYA-4609 / CBS 101355 / FGSC A1100 / Af293) (Neosartorya fumigata): erg20 (Q4WEB8), spyE (Q4WBI4)
- Aspergillus nidulans (strain FGSC A4 / ATCC 38163 / CBS 112.46 / NRRL 194 / M139) (Emericella nidulans): AN1592 (A0A1U8QLG8)
- Aspergillus versicolor: cle6 (A0A3S5XFG0)
- Bacillus subtilis (strain 168): ispA (P54383)
- Bos taurus (Bovine): FDPS (Q8WMY2), GGPS1 (P56966)
- Bradyrhizobium diazoefficiens (strain JCM 10833 / BCRC 13528 / IAM 13628 / NBRC 14792 / USDA 110): fppS (Q45220)
- Buchnera aphidicola subsp. Acyrthosiphon pisum (strain APS) (Acyrthosiphon pisum symbiotic bacterium): ispA (P57537)
- Buchnera aphidicola subsp. Schizaphis graminum (strain Sg): ispA (Q8K9A0)
- Candida albicans (strain SC5314 / ATCC MYA-2876) (Yeast): ERG20 (A0A1D8PH78)
- Cannabis sativa (Hemp) (Marijuana): FPPS1 (A0A7J6HWR9), FPPS2 (A0A1V0QSH7)
- Capsicum annuum (Capsicum pepper): GGPS1 (P80042)
- Catharanthus roseus (Madagascar periwinkle) (Vinca rosea): GGPS1 (Q42698)
- Claviceps paspali (Rye ergot fungus): idtG (J7FIX8)
- Clitopilus passeckerianus (Pleurotus passeckerianus): GGPS (A0A2L0VXR5)
- Clitopilus pseudopiperitus (Rhodocybe pseudopiperita): ple4 (A0A6S6QJ62)
- Colletotrichum higginsianum (strain IMI 349063) (Crucifer anthracnose fungus): dpchD (H1VQB1)
- Diaporthe amygdali (Fusicoccum amygdali): amyG (W6JPP9), GGS-A (B2DBE8), GGS-D (B2DBE9)
- Dictyostelium discoideum (Social amoeba): fps (Q9NH03), ggps1 (Q54BK1), DDB_G0268742 (Q55EU7), DDB_G0278823 (Q54XP1)
- Epichloe festucae (strain Fl1): ltmG (Q56RZ3)
- Epichloe festucae var. lolii (Neotyphodium lolii) (Acremonium lolii): ltmG (Q56RZ7)
- Eremothecium gossypii (strain ATCC 10895 / CBS 109.51 / FGSC 9923 / NRRL Y-1056) (Yeast) (Ashbya gossypii): BTS1 (Q758K0)
- Escherichia coli (strain K12): ispA (P22939)
- Fusarium fujikuroi (Bakanae and foot rot disease fungus) (Gibberella fujikuroi): FPPS (Q92235), GGS (Q92236)
- Gallus gallus (Chicken): FDPS (P08836)
- Ganoderma lucidum (Ling zhi medicinal fungus) (Bracket fungus): FPS (B4YA15)
- Geobacillus stearothermophilus (Bacillus stearothermophilus): Q08291
- Geoglobus acetivorans: GACE_1337 (A0A0A7GEY4)
- Gibberella fujikuroi (strain CBS 195.34 / IMI 58289 / NRRL A-6831) (Bakanae and foot rot disease fungus) (Fusarium fujikuroi): GGS2 (S0E627)
- Gibberella zeae (strain ATCC MYA-4620 / CBS 123657 / FGSC 9075 / NRRL 31084 / PH-1) (Wheat head blight fungus) (Fusarium graminearum): dpfgD (I1RL14), ERG20 (V6RG22)
- Haemophilus influenzae (strain ATCC 51907 / DSM 11121 / KW20 / Rd): ispA (P45204)
- Helianthus annuus (Common sunflower): FPS1 (O64905)
- Hericium erinaceus (Lion's mane mushroom) (Hydnum erinaceus): eriE (A0A1V0QSA8)
- Hevea brasiliensis (Para rubber tree) (Siphonia brasiliensis): GGPS (Q94ID7)
- Homo sapiens (Human): FDPS (P14324), GGPS1 (O95749)
- Hypoxylon pulicicidum: ggs1 (A0A2I6PJ05)
- Kluyveromyces lactis (strain ATCC 8585 / CBS 2359 / DSM 70799 / NBRC 1267 / NRRL Y-1140 / WM37) (Yeast) (Candida sphaerica): FPS1 (P49349)
- Lupinus albus (White lupine) (Lupinus termis): FPS1 (P49351), FPS2 (P49352)
- Macrophomina phaseolina (strain MS6) (Charcoal rot fungus): dpmpD (P9WEW8)
- Melampsora larici-populina (strain 98AG31 / pathotype 3-4-7) (Poplar leaf rust fungus): GGDPS (A0A858E7G0)
- Melampsora lini (Rust fungus) (Xyloma lini): GGDPS (A0A858E6N7)
- Metarhizium anisopliae (Entomophthora anisopliae): dpmaD (P9WEX9)
- Metarhizium robertsii (strain ARSEF 23 / ATCC MYA-3075) (Metarhizium anisopliae (strain ARSEF 23)): subD (E9F5E9)
- Micrococcus luteus (Micrococcus lysodeikticus): fps (O66126)
- Mucor circinelloides f. lusitanicus (Mucor racemosus var. lusitanicus): carG (Q9P885)
- Murgantia histrionica (Harlequin bug): FPPS (A0A343W970)
- Mus musculus (Mouse): Fdps (Q920E5), Ggps1 (Q9WTN0)
- Mycobacterium bovis (strain ATCC BAA-935 / AF2122/97): BQ2027_MB3431C (P0A5H9)
- Mycobacterium tuberculosis (strain ATCC 25618 / H37Rv): Rv3398c (P9WKH1), idsA2 (O53507), grcC1 (O06428)
- Mycobacterium tuberculosis (strain CDC 1551 / Oshkosh): MT3506 (P9WKH0)
- Neocamarosporium betae (Beet black rot fungus) (Pleospora betae): GGS (Q6F5E6)
- Neurospora crassa (strain ATCC 24698 / 74-OR23-1A / CBS 708.71 / DSM 1257 / FGSC 987): fpp (Q92250), al-3 (P24322)
- Panax ginseng (Korean ginseng): FPS (Q4JHN6)
- Parthenium argentatum (Guayule rubber plant): FPS1 (O24241), FPS2 (O24242)
- Penicillium aethiopicum: vrtD (D7PHZ5)
- Penicillium canescens: olcC (P9WEQ2)
- Penicillium crustosum (Blue mold fungus): penG (A0A0E3D8P4)
- Penicillium janthinellum (Penicillium vitale): janG (A0A0E3D8M9)
- Penicillium ochrochloron: ptmG (A0A140JWS2)
- Penicillium paxilli: paxG (Q9C446)
- Penicillium shearii (Eupenicillium shearii): esdpD (A0A8D5M3Y5)
- Picosynechococcus sp. (strain ATCC 27264 / PCC 7002 / PR-6) (Agmenellum quadruplicatum): crtE (B1XJV9)
- Rattus norvegicus (Rat): Fdps (P05369), Ggps1 (Q6F596)
- Saccharomyces cerevisiae (strain ATCC 204508 / S288c) (Baker's yeast): ERG20 (P08524), BTS1 (Q12051)
- Schizosaccharomyces pombe (strain 972 / ATCC 24843) (Fission yeast): fps1 (O14230), spo9 (O59703)
- Sinapis alba (White mustard) (Brassica hirta): GGPS1 (Q43133)
- Sinorhizobium fredii (strain NBRC 101917 / NGR234): NGR_a02750 (P55539)
- Sordaria araneosa (Pleurage araneosa): sdnC (A0A1B4XBK0)
- Virgaria nigra (Botrytis nigra): P9WEF2
- Zea mays (Maize): FPS (P49353)
- Zymoseptoria tritici (strain CBS 115943 / IPO323) (Speckled leaf blotch fungus) (Septoria tritici): GGS2 (F9WWF1), GGS3 (F9XLC1), GGS1 (F9WZD2)

This is EC 2.5.1.10, (2E,6E)-farnesyl diphosphate synthase.
Other names: farnesyl-diphosphate synthase; farnesyl pyrophosphate synthetase; FPP synthetase; geranyltranstransferase
Class: Transferases (EC 2.-.-.-) > Transferring alkyl or aryl groups, other than methyl groups (EC 2.5.-.-) > Transferring alkyl or aryl groups, other than methyl groups (EC 2.5.1.-)
Comments:
- Some forms of this enzyme will also use dimethylallyl diphosphate as a substrate.
- The enzyme will not accept larger prenyl diphosphates as efficient donors.
